# Immunoglobulin mu heavy chain (UniProt P0DOX6, HMDBP12427); also called Immunoglobulin mu heavy chain OU

Organism: Homo sapiens
Specific function: Immunoglobulins, also known as antibodies, are membrane-bound or secreted glycoproteins produced by B lymphocytes. In the recognition phase of humoral immunity, the membrane-bound immunoglobulins serve as receptors which, upon binding of a specific antigen, trigger the clonal expansion and differentiation of B lymphocytes into immunoglobulins-secreting plasma cells. Secreted immunoglobulins mediate the effector phase of humoral immunity, which results in the elimination of bound antigens (PubMed:22158414, PubMed:20176268). The antigen binding site is formed by the variable domain of one heavy chain, together with that of its associated light chain. Thus, each immunoglobulin has two antigen binding sites with remarkable affinity for a particular antigen. The variable domains are assembled by a process called V-(D)-J rearrangement and can then be subjected to somatic hypermutations which, after exposure to antigen and selection, allow affinity maturation for a particular antigen (PubMed:20176268, PubMed:17576170). IgM antibodies play an important role in primary defense mechanisms. They have been shown to be involved in early recognition of external invaders like bacteria and viruses, cellular waste and modified self, as well as in recognition and elimination of precancerous and cancerous lesions. The membrane-bound form is found in the majority of normal B cells alongside with IgD. Membrane-bound IgM induces the phosphorylation of CD79A and CD79B by the Src family of protein tyrosine kinases. It may cause death of cells by apoptosis. It is also found in soluble form, which represents about 30% of the total serum immunoglobulins where it is found almost exclusively as a homopentamer. After the antigen binds to the B cell receptor, the secreted form is secreted in large amounts (, PubMed:16895553).
Domains: V-set (PF07686), C1-set (PF07654)

## Associated metabolites
Alongside

## Gene Ontology
Biological process: adaptive immune response
Cellular component: immunoglobulin complex; plasma membrane; extracellular region

## References
PMID 4742735, PMID 16895553, PMID 17576170, PMID 20176268, PMID 22158414